MNXR155747: 1 4 diguanidinobutane amidinohydrolase

Reaction: 1 4 Diguanidinobutane (MNXM1092860) + H2O (WATER) = urea (MNXM117) + agmatine (MNXM328)
Not balanced or not checked.
Compounds:
- 1 4 Diguanidinobutane (MNXM1092860; biggM:dgudbutn)
- H2O (WATER; mnx:WATER), H2O, charge 0, SMILES [H]O[H]
- urea (MNXM117; chebi:16199), CH4N2O, charge 0, SMILES [H]N([H])C(=O)N([H])[H]
- agmatine (MNXM328; chebi:58145), C5H16N4, charge 2, SMILES NC(=[NH2+])NCCCC[NH3+]

The same reaction in each source database:
- BiGG DGBUTNH (1 4 diguanidinobutane amidinohydrolase): Agmatine + Urea CH4N2O = H2O H2O + 1 4 Diguanidinobutane
